Assembly of the divisome
Assembly and Activation of the Escherichia coli Divisome. Shishen Du, et al. Mol Microbiol. ;105(2):177-187. PMC5517055, F2

Assembly of the divisome. (A) Normal assembly pathway. The divisome assembles in two stages. In the first stage the Z ring forms when FtsZ filaments, attached to the membrane by ZipA and FtsA, coalesce into the ring. FtsEX acts on FtsA to convert it to a monomer (m) which recruits the late division proteins. ZipA also assists in this step. The last protein in the pathway FtsN activates septal PG synthesis with NFtsN interacting with FtsA in the cytoplasm and EFtsN acting in the periplasm. The blue arrows indicate known or suspected interactions and the red arrows indicate regulatory interactions. (B) Alternative assembly pathway. Some proteins can be bypassed by mutation or environmental conditions. ftsA* mutations, which make FtsA more monomeric, can bypass FtsEX, ZipA or FtsK individually. Under these conditions FtsN, normally the last protein recruited, is postulated to back recruit the other proteins. Overexpression of FtsN or activating mutations in ftsL and ftsB can also bypass FtsEX, ZipA or FtsK. It is likely that these conditions also favor the interaction between FtsA and FtsN.
